MNXR194407: meromycolic acid 3-oxoacyl-(acyl carrier protein) synthase II

Reaction: holo-[ACP] + a 3-oxo-ultra-long-chain di-unsaturated fatty acyl-[ACP] + CO2 = an ultra-long-chain di-unsaturated fatty acyl-[ACP] + carboxyacetyl-[acyl-carrier protein]
Not balanced or not checked.
Compounds:
- holo-[ACP] (MNXM1091285; rheaG:9685)
- a 3-oxo-ultra-long-chain di-unsaturated fatty acyl-[ACP] (MNXM1135016; rheaG:16767)
- CO2 (MNXM13; chebi:16526), CO2, charge 0, SMILES O=C=O
- an ultra-long-chain di-unsaturated fatty acyl-[ACP] (MNXM1135017; rheaG:16774)
- carboxyacetyl-[acyl-carrier protein] (MNXM731937; chebi:17330), C3H3O3S*, charge 0, SMILES [*]SC(=O)CC(=O)O
EC numbers: 2.3.1.294 (meromycolic acid 3-oxoacyl-(acyl carrier protein) synthase II)

The same reaction in each source database:
- Rhea 65308: an ultra-long-chain di-unsaturated fatty acyl-[ACP] + malonyl-[ACP] + H(+) = a 3-oxo-ultra-long-chain di-unsaturated fatty acyl-[ACP] + holo-[ACP] + CO2
